GLUCOSAMINYL-13-N-ETCETERA-GALACTOSAMINY (cpd27104) in ModelSEED biochemistry

formula C19H31N3O12R3, charge 1; SMILES *[NH2+][C@H](C(*)=O)C(*)O[C@H]1O[C@H](CO)[C@H](O)[C@H](O[C@@H]2O[C@H](CO)[C@@H](O)[C@H](O)[C@H]2NC(C)=O)[C@H]1NC(C)=O

Synonyms: N-acetyl-beta-D-glucosaminyl-1,3-N-acetyl-alpha-D-galactosaminyl-R; N-acetyl-beta-D-glucosaminyl-1,3-N-acetyl-alpha-D-galactosaminyl-[glycoprotein]; core 3

MetaCyc GLUCOSAMINYL-13-N-ETCETERA-GALACTOSAMINY

Formed in:
- UDP-N-acetylglucosamine + D-Gal-NAc--Glycoproteins <=> UDP + H+ + GLUCOSAMINYL-13-N-ETCETERA-GALACTOSAMINY (rxn17527, EC 2.4.1.147)
Consumed in:
- UDP-N-acetylglucosamine + GLUCOSAMINYL-13-N-ETCETERA-GALACTOSAMINY <=> UDP + H+ + GLUCOSAMINYL-16-ETCETERA-GALACTOSAMINYL- (rxn17528, EC 2.4.1.148)
- GLUCOSAMINYL-13-N-ETCETERA-GALACTOSAMINY + UDP-D-galactopyranose <=> UDP + H+ + CPD-19686 (rxn47891)